L-Phenylglycine (cpd19887) in ModelSEED biochemistry

formula C8H9NO2, charge 0, mass 151.0; SMILES [NH3+][C@H](C(=O)[O-])c1ccccc1; InChIKey ZGUNAGUHMKGQNY-ZETCQYMHSA-N

Synonyms: (2R)-ammonio(phenyl)acetate; (2R)-azaniumyl(phenyl)acetate; (2S)-azaniumyl(phenyl)acetate; (D)-phenylglycine zwitterion; (R)-2-amino-2-phenylacetic acid zwitterion; (R)-phenylglycine zwitterion; D-alpha-phenylglycine; D-phenylglycine

KEGG C18623; MetaCyc D-PHENYLGLYCINE; ChEBI 136765, 77399

Consumed in:
- NH3 + L-Phenylglycine => 2 H2O + H+ + 2-amino-2-phenylacetonitrile (rxn51247)
- Acetyl-CoA + L-Phenylglycine <=> CoA + H+ + N-acetyl-L-alpha-phenylglycine (rxn53349)
- 2-Oxoglutarate + L-Phenylglycine <=> L-Glutamate + Benzoylformate (rxn60335)